Biliverdine
Mus musculus, Comparative Toxicogenomics Database, MeSH D001664

Interactions in context:
- Biliverdine inhibits the reaction [[Lipopolysaccharides co-treated with Galactosamine] results in increased activity of CASP3 protein] (PMID 15486963)
- [Methylene Chloride co-treated with Biliverdine] inhibits the reaction [[Lipopolysaccharides co-treated with Galactosamine] results in increased activity of CASP3 protein] (PMID 15486963)
- CYP2A5 protein results in increased chemical synthesis of Biliverdine (PMID 21871474)
- [CYP2A5 protein results in increased oxidation of Bilirubin] which results in increased chemical synthesis of Biliverdine (PMID 21871474)
- [cobaltiprotoporphyrin results in increased activity of HMOX1 protein] which results in increased chemical synthesis of Biliverdine (PMID 26224716)
- [Methylene Chloride co-treated with Biliverdine] inhibits the reaction [[Lipopolysaccharides co-treated with Galactosamine] results in increased expression of IFNG protein] (PMID 15486963)
- [Methylene Chloride co-treated with Biliverdine] inhibits the reaction [[Lipopolysaccharides co-treated with Galactosamine] results in increased expression of IL10 protein] (PMID 15486963)
- [Methylene Chloride co-treated with Biliverdine] inhibits the reaction [[Lipopolysaccharides co-treated with Galactosamine] results in increased expression of IL6 protein] (PMID 15486963)
- [Methylene Chloride co-treated with Biliverdine] inhibits the reaction [[Lipopolysaccharides co-treated with Galactosamine] results in increased expression of TNF protein] (PMID 15486963)
